MNXR160826: Phosphatidylinositol specific phospholipase C (18:2(9Z,12Z)/16:1(9Z))

Reaction: 1,2-Diacyl-sn-glycerol(18:2(9Z,12Z)/16:1(9Z)) (MNXM1091553) + 1D-myo-inositol 1,4,5-trisphosphate (MNXM1103971) = 1-Phosphatidyl-1D-myo-inositol 4,5-bisphosphate(18:2(9Z,12Z)/16:1(9Z)) (MNXM1093656) + H2O (WATER)
Not balanced or not checked.
Compounds:
- 1,2-Diacyl-sn-glycerol(18:2(9Z,12Z)/16:1(9Z)) (MNXM1091553; biggM:12dgr182n61619Z)
- 1D-myo-inositol 1,4,5-trisphosphate (MNXM1103971; chebi:203600), C6H9O15P3, charge -6, SMILES O=P([O-])([O-])O[C@@H]1[C@H](O)[C@H](O)[C@@H](OP(=O)([O-])[O-])[C@H](OP(=O)([O-])[O-])[C@H]1O
- 1-Phosphatidyl-1D-myo-inositol 4,5-bisphosphate(18:2(9Z,12Z)/16:1(9Z)) (MNXM1093656; biggM:pail45p182n61619Z)
- H2O (WATER; mnx:WATER), H2O, charge 0, SMILES [H]O[H]

The same reaction in each source database:
- BiGG PIPLC_LNA_HDE_c (Phosphatidylinositol specific phospholipase C (18:2(9Z,12Z)/16:1(9Z))): H+ + 1D myo Inositol 1 4 5 trisphosphate C6H9O15P3 + 1,2-Diacyl-sn-glycerol(18:2(9Z,12Z)/16:1(9Z)) = H2O H2O + 1-Phosphatidyl-1D-myo-inositol 4,5-bisphosphate(18:2(9Z,12Z)/16:1(9Z))
